Zc4h2 (MGI:MGI:2679294)
Organism: Mus musculus
Type: Gene Ontology causal activity model

Annotated activities:
- Zc4h2 acts causally upstream of or within protein monoubiquitination (output PR:000050550) [PMID 32094113]
- Zc4h2 acts causally upstream of or within positive regulation of transcription by RNA polymerase II [PMID 32094113]
- Zc4h2 acts causally upstream of or within protein monoubiquitination [PMID 32094113]
- Zc4h2 acts causally upstream of or within regulation of transcription regulatory region DNA binding [PMID 32094113]
- Zc4h2 acts causally upstream of or within noradrenergic neuron development (occurs in locus coeruleus) [PMID 32094113]
- Zc4h2 acts causally upstream of or within protein monoubiquitination (output PR:000050552) [PMID 32094113]
- Zc4h2 has protein binding; input Phox2b [PMID 32094113]
- Zc4h2 has protein binding; input Phox2a [PMID 32094113]
Other statements:
- Zc4h2 (located in neuronal cell body (part of Barrington's nucleus)) [PMID 32094113]